# CmbR - Streptococcaceae

Organism: Streptococcaceae
Source: RegPrecise 3
Regulator type: Transcription factor
Regulation mode: repressor (activator)
Genomes: Streptococcus pyogenes M1 GAS (4 genes); Streptococcus pneumoniae TIGR4 (11 genes); Streptococcus agalactiae 2603V/R (8 genes); Streptococcus mutans UA159 (14 genes); Streptococcus uberis 0140J (5 genes); Lactococcus lactis subsp. cremoris SK11 (14 genes); Lactococcus lactis subsp. lactis Il1403 (21 genes); Streptococcus thermophilus CNRZ1066 (20 genes); Streptococcus mitis B6 (10 genes); Streptococcus sanguinis SK36 (13 genes); Streptococcus suis 05ZYH33 (6 genes); Streptococcus gordonii str. Challis substr. CH1 (10 genes); Streptococcus dysgalactiae subsp. equisimilis GGS_124 (6 genes); Streptococcus equi subsp. zooepidemicus MGCS10565 (7 genes); Streptococcus gallolyticus UCN34 (21 genes)
Most common sites: GCAATAAAAAATAGATATTAT, TTTATAAATTAAACTTAAAAA, GCTATAAGTTTTTTTTATGGC, TTGATAAGATAGACCTATTAA, GCCATAAAGAAAACCTATCAC, TTGATAAAATATGACTATGAA

Regulated gene orthologs, most conserved first:
- gshT (Predicted glutathione ABC transporter, substrate-binding protein): 13 of 15 genomes (SPy0317, SP_0620, SMU.1942c, SUB0365, LACR_2344, L121253, str0908, smi_1579, SSA_0588, SGO_0457, SDEG_0381, Sez_1680, GALLO_1847)
- tcyB (Cystine ABC transporter, permease protein): 13 of 15 genomes (SP_1461, SAG0291, SMU.460, SUB1415, LACR_1010, L163056, str1653, smi_1382, SSA_1868, SGO_0578, SDEG_1719, Sez_1580, GALLO_0415)
- tcyC (Cystine ABC transporter, ATP-binding protein): 13 of 15 genomes (SP_1460, SAG0292, SMU.461, SUB1414, LACR_1011, L164012, str1652, smi_1381, SSA_1867, SGO_0579, SDEG_1718, Sez_1579, GALLO_0416)
- metE (5-methyltetrahydropteroyltriglutamate--homocysteine methyltransferase (EC 2.1.1.14)): 10 of 15 genomes (SP_0585, SAG2049, SMU.873, LACR_1368, L0100, str0785, SSA_0416, SSU05_1774, SGO_0310, GALLO_1316)
- metF (5,10-methylenetetrahydrofolate reductase (EC 1.5.1.20)): 7 of 15 genomes (SP_0586, LACR_1367, L0099, str0786, SSA_0417, SSU05_1775, SGO_0311)
- tcyA (Cystine ABC transporter, substrate-binding protein): 7 of 15 genomes (SAG0290, SMU.459, SUB1416, LACR_1009, L162009, Sez_1582, GALLO_0414)
- dfpB (Phosphopantothenoylcysteine synthetase (EC 6.3.2.5)): 5 of 15 genomes (SPy1221, L167675, str0790, SDEG_1040, Sez_0944)
- dfpA (Phosphopantothenoylcysteine decarboxylase (EC 4.1.1.36)): 5 of 15 genomes (SPy1222, L166912, str0789, SDEG_1041, Sez_0943)
- panT (Core component PanP of predicted pantothenate ECF transporter): 5 of 15 genomes (SPy1223, L166479, str0788, SDEG_1042, Sez_0942)
- str1582 (Predicted polar amino acid ABC transporter, permease protein 1): 5 of 15 genomes (SP_0711, str1582, smi_1436, SGO_0985, GALLO_1237)
- str1581 (Predicted polar amino acid ABC transporter, permease protein 2): 5 of 15 genomes (SP_0710, str1581, smi_1437, SGO_0984, GALLO_1236)
- str1580 (Predicted polar amino acid ABC transporter, ATP-binding protein): 5 of 15 genomes (SP_0709, str1580, smi_1438, SGO_0983, GALLO_1235)
- yvdE (Predicted glutamine amidotransferase, class I): 5 of 15 genomes (SP_2072, SSA_2164, SSU05_1773, SGO_0167, GALLO_1848)
- metC (L-cysteine desulfhydrase): 5 of 15 genomes (SAG1587, SMU.1674, str0353, SSU05_1561, GALLO_1767)
- metA (Homoserine O-succinyltransferase (EC 2.3.1.46)): 4 of 15 genomes (SP_1576, L0101, SSU05_1306, GALLO_0824)
- metB (Cystathionine gamma-synthase (EC 2.5.1.48)): 4 of 15 genomes (SMU.1675, str0352, SSU05_1562, GALLO_1768)
- cysK (Cysteine synthase (EC 2.5.1.47)): 4 of 15 genomes (SUB1379, L0089, str0366, smi_2060)
- str1579 (Predicted polar amino acid ABC transporter, substrate-binding protein): 4 of 15 genomes (str1579, smi_1439, SGO_0982, GALLO_1234)
- metH (5,10-methylenetetrahydrofolate reductase (EC 1.5.1.20) / Homolog of homocysteine-binding domain): 3 of 15 genomes (SAG2048, SMU.874, GALLO_1315)
- homR (Homocysteine biosynthesis transcriptional regulato HomR, LysR family): 3 of 15 genomes (SMU.930c, str0452, GALLO_1277)
- tcyD (Predicted uroporphyrinogen-III decarboxylase): 3 of 15 genomes (SMU.932, SSA_2105, GALLO_1275)
- tcyE (Predicted cysteine ABC transporter, substrate-binding protein): 3 of 15 genomes (SMU.933, SSA_2101, GALLO_1274)
- tcyF (Predicted cysteine ABC transporter, permease protein 1): 3 of 15 genomes (SMU.934, SSA_2099, GALLO_1273)
- tcyG (Predicted cysteine ABC transporter, permease protein 2): 3 of 15 genomes (SMU.935, SSA_2098, GALLO_1272)
- tcyH (Predicted cysteine ABC transporter, ATP-binding protein): 3 of 15 genomes (SMU.936, SSA_2097, GALLO_1271)
- mmuP (Predicted S-methylmethionine permease): 2 of 15 genomes (SAG1306, str0583)
- mmuM (Homocysteine S-methyltransferase (EC 2.1.1.10)): 2 of 15 genomes (SAG1305, str0584)
- cysD (O-acetylhomoserine sulfhydrylase (EC 2.5.1.49)): 2 of 15 genomes (LACR_0068, L75975)
- plpA (Methionine ABC transporter, substrate-binding protein): 2 of 15 genomes (LACR_0360, L117444)
- plpB (Methionine ABC transporter, substrate-binding protein): 2 of 15 genomes (LACR_0361, L118475)
- plpC (Methionine ABC transporter, substrate-binding protein): 2 of 15 genomes (LACR_0362, L119452)
- plpD (Methionine ABC transporter, substrate-binding protein): 2 of 15 genomes (LACR_0364, L120334)
- metP (Methionine ABC transporter, permease protein): 2 of 15 genomes (LACR_0365, L121289)
- metN (Methionine ABC transporter, ATP-binding protein): 2 of 15 genomes (LACR_0366, L122401)
- LACR_0363 (Predicted reductase): 1 of 15 genomes (LACR_0363)
- metB2 (Cystathionine gamma-lyase (EC 4.4.1.1)): 1 of 15 genomes (L0181)
- metB1 (Cystathionine gamma-synthase (EC 2.5.1.48)): 1 of 15 genomes (L0102)
- COG1739 (Conserved hypothetical protein): 1 of 15 genomes (str0367)
- SSA_2103 (Hypothetical protein): 1 of 15 genomes (SSA_2103)

Biological process: Cysteine metabolism
Effector: O-acetyl-L-serine
Regulator family: LysR
